Pathway figure: Schematic depicting how PC1/3 knockdown impacts macrophage activation based on the data presented in –
Paper: Molecular Consequences of Proprotein Convertase 1/3 (PC1/3) Inhibition in Macrophages for Application to Cancer Immunotherapy: A Proteomic Study. Marie Duhamel, et al. Mol Cell Proteomics. 2015 Nov;14(11):2857-2877. PMC4638031, F11

Caption: Schematic depicting how PC1/3 knockdown impacts macrophage activation based on the data presented in –. PC1/3 knockdown promotes the formation of endosomes and MVB release of inflammatory chemokines and cytokines via the noncanonical secretion pathway (1). Danger signal molecules (DAMs) can activate TLR4 (2) and induce the MyD88-dependent pathway with increased NF-κB (3) nuclear translocation (4) linked to Ca2+ mobilization in PC1/3 KD macrophages (5). Both of these phenomena are also implicated in cytokines, chemokines, DAMs and tumor viability inhibitor release (6) as well as cytoskeletal rearrangements leading to the formation of filopodia (7). We then noticed that during LPS challenge, the amplification loop was amplified and driven toward the induction of increased Ca2+ release from the ER, greater numbers of filopodia and MVBs, the release of additional immune factors, an M1 phenotype refractive to IL-10 inhibition and a greater number of anti-tumor factors.
